Organism: Mus musculus
Source: PhosphoSitePlus regulatory sites

Modified sites with a known effect (1):
- S90 phosphorylation: ILKKRRLsFSETFTE | domain IL1_propep | function: molecular association, regulation | protein binding: PLD6 (induced) | PMID 33361152

Protein: Il1a (interleukin 1 alpha)
Protein type: Cytokine; Motility/polarity/chemotaxis
UniProt: P01582
